# COL6A2 mutation
KEGG variant 1292v1, Homo sapiens
Type: Loss of function
Gene: COL6A2  collagen alpha-2(VI) chain isoform 2C2 precursor

[Variations]
mutations; OmimVar: 120240

[Networks]
Cytoskeleton in muscle cells (nt06539)
Integrin signaling (nt06548)

[Diseases]
Myosclerosis (H01338)
Bethlem myopathy (H01340)
Collagen VI myopathy (H01341)
Ullrich disease (H01778)

[References]
Scacheri PC et al. Novel mutations in collagen VI genes: expansion of the Bethlem myopathy phenotype. Neurology 58:593-602 (2002) PMID:11865138
